# butanoyl-CoA:phosphate butanoyltransferase
KEGG reaction R01174

## Equation
Butanoyl-CoA + Orthophosphate <=> CoA + Butanoylphosphate

## Compounds
- Orthophosphate (C00009, H3PO4)
- CoA (C00010, C21H36N7O16P3S)
- Butanoyl-CoA (C00136, C25H42N7O17P3S)
- Butanoylphosphate (C02527, C4H9O5P)

## Substrate-product pairs
- CoA / Butanoyl-CoA (RC00004)
- Butanoyl-CoA / Butanoylphosphate (RC02816)

## Pathways
- Butanoate metabolism (map00650)
- Metabolic pathways (map01100)

## Enzymes
- phosphate butyryltransferase (EC 2.3.1.19)

## Orthologs
- phosphate butyryltransferase (ptb, K00634)

## Cross-references
- RHEA: 20895
